A compound

Pathways
* Glucosinolate biosynthesis (map00966)

Name of this compound: Isothiocyanate
KEGG compound C23223
Also called: R-NCS
